Organism: Homo sapiens

Regulation collected from pathway and interaction resources:
FGF21 (Fibroblast growth factor 21) represses transcription of [this gene product] [TransmiR; PMID 27905947]

Target: hsa-miR-33b
Identifier: MIMAT0003301